Olfr561 (MGI:MGI:3030395)
GO-CAM causal activity model. Organism: Mus musculus.

Annotated activities:
- Or51f5 acts causally upstream of or within sensory perception of smell [sequence alignment: PMID 14611657]
- Or51f5 acts causally upstream of or within G protein-coupled receptor signaling pathway [sequence alignment: PMID 14611657]
- Or51f5 has olfactory receptor activity [sequence alignment: PMID 14611657]
Other statements:
- Or51f5 (located in membrane) [sequence alignment: PMID 14611657]